Pathway: 7,8-dihydroneopterin triphosphate biosynthesis
Organism: Clostridium perfringens (strain SM101 / Type A)

Class: Cofactor biosynthesis

Sub-pathway: 7,8-dihydroneopterin triphosphate from GTP
Step 1 of 1: GTP cyclohydrolase 1, gene folE (CPR_1096), UniProt Q0STY9, EC 3.5.4.16
  GTP + H2O = 7,8-dihydroneopterin 3'-triphosphate + formate + H(+) [RHEA:17473]
  Evidence for the pathway: by sequence model
